Caption: The Kynurenine Pathway and its downstream pathways of Serotonin/Melatonin, BH4, Glycolysis, and NAD+. Tryptophan is converted into serotonin and melatonin, that regulate mood and sleep. The tetrahydrobiopterin (BH4) pathway interacts with the KP in three ways, (1) the sharing of the enzyme TPH that degrades tryptophan, (2) the inhibition of a key BH4 pathway enzyme, sepiapterin reductase, (3) both BH4 and KP are induced by inflammatory cytokines. Tryptophan also feeds into the glycolysis cycle via ACMS, affecting ATP production. Finally, the KP is the de novo synthesis pathway of NAD+ which is associated with cellular energy, repair and fatigue. The key KPMs are bolded, neurotoxic metabolites represented in red, neuroprotective metabolites in green, and dual functioning in blue.
Paper: Kynurenine Pathway Metabolites as Biomarkers for Amyotrophic Lateral Sclerosis. Vanessa X. Tan, et al. Front Neurosci. 2019;13:1013. PMC6764462, F1
Pathway figure: The Kynurenine Pathway and its downstream pathways of Serotonin/Melatonin, BH4, Glycolysis, and NAD+
